Pathway: S-adenosyl-L-methionine biosynthesis
Organism: Syntrophomonas wolfei subsp. wolfei (strain DSM 2245B / Goettingen)

Class: Amino-acid biosynthesis

Sub-pathway: S-adenosyl-L-methionine from L-methionine
Step 1 of 1: S-adenosylmethionine synthase, gene metK (Swol_1234), UniProt Q0AXL1, EC 2.5.1.6
  L-methionine + ATP + H2O = S-adenosyl-L-methionine + phosphate + diphosphate [RHEA:21080]
  Cofactors: Mg(2+), K(+)
  Location: Cytoplasm
  Function: Catalyzes the formation of S-adenosylmethionine (AdoMet) from methionine and ATP. The overall synthetic reaction is composed of two sequential steps, AdoMet formation and the subsequent tripolyphosphate hydrolysis which occurs prior to release of AdoMet from the enzyme.
  Evidence for the pathway: by sequence model
